1,5-anhydrofructose
Mus musculus, Comparative Toxicogenomics Database, MeSH C048927

1,5-anhydrofructose results in increased secretion of protein:
- Il10 (PMID 19559007)

Interactions in context:
- 1,5-anhydrofructose promotes the reaction [Lipopolysaccharides results in increased secretion of IL10 protein] (PMID 19559007)
- 1,5-anhydrofructose inhibits the reaction [Lipopolysaccharides results in increased expression of NOS2 mRNA] (PMID 19559007)
- 1,5-anhydrofructose inhibits the reaction [Lipopolysaccharides results in increased expression of NOS2 protein] (PMID 19559007)
